TRIF (TICAM1)-mediated TLR4 signaling

Organism: Homo sapiens
Source: Reactome R-HSA-937061; GO: TRIF-dependent toll-like receptor signaling pathway (GO:0035666)

Part of: MyD88-independent TLR4 cascade
Child pathways:
- Activation of IRF3, IRF7 mediated by TBK1, IKKε (IKBKE)
- TRIF-mediated programmed cell death
- MAP kinase activation
- TRAF6-mediated induction of TAK1 complex within TLR4 complex
- IKK complex recruitment mediated by RIP1
- TAK1-dependent IKK and NF-kappa-B activation

TRIF (TICAM1) was shown to induce IRF3/7 and NF-kappa-B activation as well as apoptosis through distinct intracellular signaling pathways (Yamamoto M et al., 2003; Fitzgerald KA et al., 2003; Han KJ et al., 2004; Kaiser WJ & Offermann MK 2005).
TRIF consists of an N-terminal domain (NTD) (1-153), an intermediate disordered proline-rich region, a TIR domain, and a C-terminal region (Mahita J & Sowdhamin R 2017). The disordered proline-rich region between NTD domain and the TIR domain of TICAM1 contains binding sites for TRAF (TNF receptor associated factor) family proteins, which, in turn, recruit protein kinases to promote activation of IRF3 and/or NF-kappa-B (Sato S et al., 2003; Fitzgerald KA et al., 2003). The C-terminal region of TICAM1 (TRIF) can recruit receptor-interacting serine/threonine-protein kinase 1 (RIPK1), and this event is followed by the activation of the IKK complex or the induction of programmed cell death (Han KJ et al., 2004; Kaiser WJ & Offermann MK 2005).
References, PMID: 14530355, 14739303, 14517278, 12855817, 28427457, 15814722

Participating genes (sub-pathways included) (109): AGER, ALPK1, APP, ATF1, ATF2, BIRC2, BIRC3, BTRC, CASP8, CD14, CHUK, CREB1, CUL1, DUSP3, DUSP4, DUSP6, DUSP7, ELK1, FADD, FBXW11, FOS, HMGB1, IKBIP, IKBKB, IKBKE, IKBKG, IRAK1, IRAK2, IRF3, IRF7, JUN, LRRC14, LY96, MAP2K1, MAP2K3, MAP2K4, MAP2K6, MAP2K7, MAP3K7, MAP3K8, MAPK1, MAPK10, MAPK11, MAPK14, MAPK3, MAPK7, MAPK8, MAPK9, MAPKAPK2, MAPKAPK3, MEF2A, MEF2C, N4BP1, NFKB1, NFKB2, NFKBIA, NFKBIB, NKIRAS1, NKIRAS2, NLRC5, NLRX1, NOD1, NOD2, OPTN, PPP2CA, PPP2CB, PPP2R1A, PPP2R1B, PPP2R5D, PTPN11, RELA, RIPK1, RIPK2, RIPK3, RPS27A, RPS6KA1, RPS6KA2, RPS6KA3, RPS6KA5, S100A12, S100B, SAA1, SARM1, SKP1, TAB1, TAB2, TAB3, TANK, TBK1, TICAM1, TICAM2, TIFA, TLR4, TNIP2, TP53, TRAF2, TRAF3, TRAF6, UBA52, UBB, UBC, UBE2D1, UBE2D2, UBE2D3, UBE2N, UBE2V1, USP14, USP18, VRK3
Severe acute respiratory syndrome coronavirus 2 genes: N